Subunit: NCKIPSD
Organism: Homo sapiens

Complexes listed under this subunit:
- NCKIPSD x2 [PDB; PDB:6ded]